GABBR2 mutation
KEGG variant 9568v1, Homo sapiens
Type: Loss of function
Gene: GABBR2  gamma-aminobutyric acid type B receptor subunit 2 precursor

[Variations]
  mutations; OmimVar: 607340

[Networks]
  Neuroactive ligand signaling (nt06544)

[Diseases]
  Early infantile epileptic encephalopathy (H00606)
  Neurodevelopmental disorder with poor language and loss of hand skills (H02891)

[References]
  Hamdan FF et al. High Rate of Recurrent De Novo Mutations in Developmental and Epileptic Encephalopathies. Am J Hum Genet 101:664-685 (2017) doi:10.1016/j.ajhg.2017.09.008
  Yoo Y et al. GABBR2 mutations determine phenotype in rett syndrome and epileptic encephalopathy. Ann Neurol 82:466-478 (2017) doi:10.1002/ana.25032
